Curated chemical-gene interactions, Comparative Toxicogenomics Database
Organism: Homo sapiens

The compound results in increased cleavage of protein:
- HSPA5 (PMID 33483759)

Interactions in context:
- Brefeldin A inhibits the reaction [the compound results in increased cleavage of HSPA5 protein] (PMID 33483759)

Compound: Shiga toxin subunit A (MeSH C493898)
